Curated chemical-gene interactions, Comparative Toxicogenomics Database
Organism: Canis lupus familiaris

Effects on cell and tissue processes:
- [the compound co-treated with Chlorisondamine] results in increased regulation of blood pressure, in Blood Vessels (PMID 2934543)
- the compound results in decreased regulation of blood pressure, in Cardiovascular System (PMID 6747837)
- the compound results in decreased regulation of blood pressure, in Blood Vessels (PMID 2934543)
- [Sulpiride co-treated with Yohimbine] inhibits the reaction [the compound results in decreased regulation of blood pressure], in Blood Vessels (PMID 2934543)
- Sulpiride inhibits the reaction [the compound results in decreased regulation of blood pressure], in Cardiovascular System (PMID 6747837)
- Sulpiride inhibits the reaction [the compound results in decreased regulation of blood pressure], in Blood Vessels (PMID 2934543)
- the compound results in decreased regulation of heart rate, in Heart (PMID 2934543)
- Sulpiride inhibits the reaction [the compound results in decreased regulation of heart rate], in Heart (PMID 2934543)
- the compound results in decreased vasoconstriction, in Blood Vessels (PMID 2934543)
- Sulpiride inhibits the reaction [the compound results in decreased vasoconstriction], in Blood Vessels (PMID 2934543)

Compound: Pergolide (MeSH D010479)
